Kinetic measurements of one enzymatic reaction
Escherichia coli: ketol-acid reductoisomerase (EC 1.1.1.86), ilvC (P05793). Source: Engineered ketol-acid reductoisomerase and alcohol dehydrogenase enable anaerobic 2-methylpropan-1-ol production at theoretical yield in Escherichia coli (PMID 21515217).
  - forward direction; cofactor Mg2+; rate law Michaelis-Menten; recombinant; pH 7; kcat/Km(NADH) 300 M^-1 s^-1, specific enz. activity 1.333e-06 katal g^-1, Km(NADH) 0.00108 M, kcat 0.3 s^-1, concentration(2-Acetolactate) 0.01 M, concentration(NADH) 0.0002 M, concentration(Mg2+) 0.01 M
  - forward direction; cofactor Mg2+
Escherichia coli: ketol-acid reductoisomerase (EC 1.1.1.86), ilvC (P05793). Source: Reversal of the nucleotide specificity of ketol acid reductoisomerase by site-directed mutagenesis identifies the NADPH binding site (PMID 9015391).
  - forward direction; cofactor Mg2+; recombinant; pH 8, 22 °C; concentration(2-Acetolactate) 0.001 M, kcat 0.001833 s^-1, Km(NADH) 0.000206 M, kcat/Km(NADH) 8.733 M^-1 s^-1, concentration(Mg2+) 0.004 M
  - forward direction; cofactor Mg2+

Reaction: NADH + H+ + 2-Acetolactate <-> NAD+ + 2,3-Dihydroxy-3-methylbutanoate (SABIO-RK)